FGF/FGFR and downstream signaling pathway
Molecular Targeting of the Fibroblast Growth Factor Receptor Pathway across Various Cancers. Khine S. Shan, et al. Int J Mol Sci. 2024 Jan;25(2). PMC10815772, F1

FGF/FGFR and downstream signaling pathway. Description: The binding of FGF ligands to FGFRs leads to receptor dimerization, conformational changes, and phosphorylation (P in figure) of kinases, leading to the interaction of adaptor protein FRS2 (FGFR substrate 2) with SHP2 (Src homology-2 domain-containing protein tyrosine phosphatase-2), GRB2 (growth factor receptor-bound 2), SOS (son of sevenless). This subsequently leads to the downstream activation of the PI3K, and MAPK signaling pathways. In addition, the activation of JAK-STAT and protein kinase C (PKC) pathways occurs independently of FRS2. The activation of the PKC pathway occurs via binding of phospholipase C-gamma (PLCγ) to phosphotyrosine, causing hydrolyzation of PIP2 (Phosphatidylinositol 4,5-bisphosphate) to PIP3 (Phosphatidylinositol (3,4,5)-trisphosphate) and DAG (diacylglycerol), which in turn leads to activation of PKC and MAPK pathways

Possible Homo sapiens genes, matched automatically to the figure's text: FRS2, GRB2, GAB1, MTOR
